Organism: Saccharomyces cerevisiae S288C
Source: Saccharomyces Genome Database

Activated targets (5):
- ACS1 (YAL054C), acetate--CoA ligase 1: Northern assay
- CIT2 (YCR005C), citrate (Si)-synthase CIT2: Northern assay
- ADY2 (YCR010C), Ady2p: Northern assay
- ENA1 (YDR040C), Na(+)/Li(+)-exporting P-type ATPase ENA1: Northern assay, cellular response to salt stress
- IDH1 (YNL037C), isocitrate dehydrogenase (NAD(+)) IDH1: Northern assay

Regulator: USV1
Regulator gene: YPL230W, Usv1p
